Automatic matches of the figure's words to Homo sapiens gene names (unchecked): MYD88, SMAD3, MTOR, PTEN, NLRP3, FYN, STAT3, STAT6

Caption: Interleukin (IL)-37 maintains its anti-inflammatory outcomes by limiting IL-18Rα from adhering to IL-18 and by attracting the orphan decoy IL-1R8 to the IL-18R/IL-37/IL-1R8 complex. This prevents IL-18Rα from participating in the transduction of pro-inflammatory IL-18 signals via the myeloid differentiation primary response 88 (MyD88) pathway and NF-κB. Focal adhesion kinase (FAK), signal transducer and activator of transcription (STAT)1, STAT3, mammalian target of rapamycin (mTOR), p53, p38, paxillin, spleen tyrosine kinase (Syk), Src homology region 2-containing protein tyrosine phosphatase 2 (SHP-2), and protein kinase B (AKT) are pro-inflammatory signal-transducing mediators whose activation is reduced by IL-37, whereas protein phosphatase and tensin homolog (PTEN), which inhibits the PK3 kinase, FAK, mTOR, and mitogen-activated protein kinase (MAPK) pathways is enhanced by IL-37. mTOR has a pro-inflammatory function as it blocks IL-10 and promotes IL-12, as well as an anti-inflammatory function as IL-6 is blocked by rapamycin. MAPK regulates the production of pro-inflammatory cytokines such as IL-6 and tumour necrosis factor (TNF)-α. After activation of NLRP3, there is a subsequent formulation of the NLRP3 inflammasome that cleaves, for instance, pro-inflammatory IL-18 to its active form. Inhibition of Fyn dampens the systemic inflammation and Fyn is engaged in pro-inflammatory stimuli, for instance by stimulating the production of IL-6 and TNF-α. NF-κB is central in the regulation of inflammatory processes and stimulates the production of many pro-inflammatory cytokines including IL-1, IL-12, IL-18, and chemokines such as CXCL10. PTEN negatively regulates the expression of pro-inflammatory cytokines such as IL-1, IL-6, and TNF- α. Mer decreases the levels of CCL1 and IL-6. AMPK as well as STAT6, which is activated by IL-4 and IL-13, inhibit the NF-κB signalling pathway. STAT3 can lead to transcriptional activation of genes encoding pro-inflammatory cytokines including IL-6, IL-17, and IL-23
Paper: Potential Role of IL-37 in Atopic Dermatitis. Alicja Mesjasz, et al. Cells. 2023 Dec;12(23). PMC10706414, F1
Pathway figure: Interleukin (IL)-37 maintains its anti-inflammatory outcomes by limiting IL-18RA from adhering to IL-18 and by attracting the orphan decoy IL-1R8 to the IL-18R/IL-37/IL-1R8 complex
